# Nup84p complex
Organism: Saccharomyces cerevisiae S288C
Source: CYC2008 curated catalogue

Subunits:
1. NUP120
2. NUP145
3. NUP84
4. NUP85
5. SEC13
6. SEH1

Method: Affinity Capture-Western
References: PMID 10747086